Curated chemical-gene interactions, Comparative Toxicogenomics Database
Organism: Rattus norvegicus

Effects on cell and tissue processes:
- the compound inhibits the reaction [Phenylephrine results in increased artery smooth muscle contraction], in Thoracic Arteries (PMID 21615130)

Compound: 3-(3-(quinoxalin-3-ylamino)phenyl)prop-2-en-1-ol (MeSH C561230)
